Calcium/calmodulin-dependent protein kinase ID (gene CAMK1D, UniProt Q5SQQ7, HMDBP09419, locus 10p13); also called SubName: Calcium/calmodulin-dependent protein kinase ID, isoform CRA_b, SubName: Calcium/calmodulin-dependent protein kinase type 1D variant 2, SubName: Calcium/calmodulin-dependent protein kinase type 1D variant 3, SubName: cDNA FLJ76987, highly similar to Homo sapiens calcium/calmodulin-dependent protein kinase ID (CAMK1D), transcript variant 1, mRNA

Organism: Homo sapiens
Type: enzyme
General function: Involved in protein kinase activity
Domains: Pkinase (PF00069)

Associated metabolites:
Calcium; Adenosine triphosphate; ADP

Gene Ontology:
Function: protein kinase activity; protein serine/threonine kinase activity; atp binding; adenyl ribonucleotide binding; adenyl nucleotide binding; purine nucleoside binding; nucleoside binding; kinase activity; transferase activity, transferring phosphorus-containing groups; transferase activity; catalytic activity; binding
Process: phosphorylation; protein amino acid phosphorylation; phosphate metabolic process; phosphorus metabolic process; cellular metabolic process; metabolic process

References:
PMID 11181995